(R)-pantothenate biosynthesis in Enterococcus faecalis (strain ATCC 700802 / V583)

Class: Cofactor biosynthesis

Sub-pathway: (R)-pantoate from 3-methyl-2-oxobutanoate
Step 1 of 2: 3-methyl-2-oxobutanoate hydroxymethyltransferase, gene panB (EF_1860), UniProt Q833S5, EC 2.1.2.11
  (6R)-5,10-methylene-5,6,7,8-tetrahydrofolate + 3-methyl-2-oxobutanoate + H2O = 2-dehydropantoate + (6S)-5,6,7,8-tetrahydrofolate [RHEA:11824]
  Cofactors: Mg(2+)
  Location: Cytoplasm
  Function: Catalyzes the reversible reaction in which hydroxymethyl group from 5,10-methylenetetrahydrofolate is transferred onto alpha-ketoisovalerate to form ketopantoate.
  Evidence for the pathway: by sequence model

Sub-pathway: beta-alanine from L-aspartate
Step 1 of 1: Aspartate 1-decarboxylase, gene panD (EF_1858), UniProt Q833S7, EC 4.1.1.11
  L-aspartate + H(+) = beta-alanine + CO2 [RHEA:19497]
  Cofactors: pyruvate
  Location: Cytoplasm
  Evidence for the pathway: by sequence model

Sub-pathway: (R)-pantothenate from (R)-pantoate and beta-alanine
Step 1 of 1: Pantothenate synthetase, gene panC (EF_1859), UniProt Q833S6, EC 6.3.2.1
  (R)-pantoate + beta-alanine + ATP = (R)-pantothenate + AMP + diphosphate + H(+) [RHEA:10912]
  Location: Cytoplasm
  Evidence for the pathway: by sequence model
